7-cyano-7-deazaguanine biosynthesis in Gloeobacter violaceus (strain ATCC 29082 / PCC 7421)

Class: Purine metabolism

Member: 7-cyano-7-deazaguanine synthase, gene queC (gll3037), UniProt Q7NCE2, EC 6.3.4.20
  7-carboxy-7-carbaguanine + NH4(+) + 2 ATP => 7-cyano-7-carbaguanine + 2 AMP + 2 diphosphate + 2 H(+) [RHEA:27982]
  7-carboxy-7-carbaguanine + ATP + H(+) => 7-carboxyadenylyl-7-carbaguanine + diphosphate [RHEA:85175]
  7-carboxyadenylyl-7-carbaguanine + NH4(+) => 7-amido-7-carbaguanine + AMP + 2 H(+) [RHEA:85179]
  7-amido-7-carbaguanine + ATP => 7-iminomethyladenylyl-7-carbaguanine + diphosphate [RHEA:85183]
  7-iminomethyladenylyl-7-carbaguanine => 7-cyano-7-carbaguanine + AMP + H(+) [RHEA:85187]
  Cofactors: Zn(2+)
  Function: Catalyzes the ATP-dependent conversion of 7-carboxy-7-deazaguanine (CDG) to 7-cyano-7-deazaguanine (preQ(0)).
  Evidence for the pathway: by sequence model
Member: 7-carboxy-7-deazaguanine synthase, gene queE (gll3036), UniProt Q7NCE3, EC 4.3.99.3
  6-carboxy-5,6,7,8-tetrahydropterin + H(+) = 7-carboxy-7-carbaguanine + NH4(+) [RHEA:27974]
  Cofactors: [4Fe-4S] cluster, S-adenosyl-L-methionine, Mg(2+)
  Evidence for the pathway: by sequence model
